Type: peptide

Targets:
1. CoV 3C-like (main) protease (inhibitor, inhibition; pKi 7.3; sars-cov; PMID 16884309)
2. CoV 3C-like (main) protease (inhibitor, inhibition; pIC50 8.1; sars-cov-2; PMID 34271072)

Ligand: TG-0205221